Organism: Mus musculus
Source: PhosphoSitePlus regulatory sites

Modified sites with a known effect (1):
- S937 phosphorylation: QMVLSRGsIFPVSVP | function: activity, induced | PMID 19608738

Protein: Itpr2 (inositol 1,4,5-triphosphate receptor 2)
Protein type: Channel, calcium; Channel, ligand-gated; Membrane protein, integral; Membrane protein, multi-pass
UniProt: Q9Z329
